ITGAM-ITGB2-CD11 complex

Organism: Homo sapiens

Subunits
CD63 antigen (CD63, UniProt P08962). Functions as cell surface receptor for TIMP1 and plays a role in the activation of cellular signaling cascades. Plays a role in the activation of ITGB1 and integrin signaling, leading to the activation of AKT, FAK/PTK2 and MAP kinases. Promotes cell survival, reorganization of the actin cytoskeleton, cell adhesion, spreading and migration, via its role in the activation of AKT and FAK/PTK2. Plays a role in VEGFA signaling via its role in regulating the internalization of KDR/VEGFR2. Plays a role in intracellular vesicular transport processes, and is required for normal trafficking of the PMEL luminal domain that is essential for the development and maturation of melanocytes. Plays a role in the adhesion of leukocytes onto endothelial cells via its role in the regulation of SELP trafficking. May play a role in mast cell degranulation in response to Ms4a2/FceRI stimulation, but not in mast cell degranulation in response to other stimuli.
Integrin alpha-M (ITGAM, UniProt P11215). Integrin alpha-M/beta-2 is implicated in various adhesive interactions of monocytes, macrophages and granulocytes as well as in mediating the uptake of complement-coated particles. It is identical with CR-3, the receptor for the iC3b fragment of the third complement component. It probably recognizes the R-G-D peptide in C3b. Integrin alpha-M/beta-2 is also a receptor for fibrinogen, factor X and ICAM1. It recognizes P1 and P2 peptides of fibrinogen gamma chain.
Integrin beta-2 (ITGB2, UniProt P05107). Integrin alpha-L/beta-2 is a receptor for ICAM1, ICAM2, ICAM3 and ICAM4. Integrins alpha-M/beta-2 and alpha-X/beta-2 are receptors for the iC3b fragment of the third complement component and for fibrinogen. Integrin alpha-X/beta-2 recognizes the sequence G-P-R in fibrinogen alpha-chain. Integrin alpha-M/beta-2 recognizes P1 and P2 peptides of fibrinogen gamma chain. Integrin alpha-M/beta-2 is also a receptor for factor X. Integrin alpha- D/beta-2 is a receptor for ICAM3 and VCAM1